Relations of Homo sapiens LINC02454 in Comparative Toxicogenomics Database, through Pathway Commons

LINC02454 is affected by sodium arsenite [PMID 34032870].